Organism: Bos taurus
Type: enzyme
General function: Translation, ribosomal structure and biogenesis

Associated metabolites:
FAD

Protein: Dihydrouridine synthase 1-like (S. cerevisiae) (gene DUS1L, UniProt A0JNQ2, BMDBP00876)